MNXR179132: tryptophan synthase (indoleglycerol phosphate)

Reaction: D-glyceraldehyde 3-phosphate + L-tryptophan + H2O = C'-(3-Indolyl)-glycerol 3-phosphate + L-serine
Not balanced or not checked.
EC numbers: 4.2.1.20 (tryptophan synthase)

The same reaction in each source database:
- ModelSEED rxn30066 (tryptophan synthase (indoleglycerol phosphate); L-serine hydrolyase; TRPS1): L-Serine + C'-(3-Indolyl)-glycerol 3-phosphate = H2O + L-Tryptophan + H+ + Glyceraldehyde3-phosphate
- ModelSEED rxn35362 (L-serine hydrolyase; R_SERH; tryptophan synthase (indoleglycerol phosphate)): L-Serine + C'-(3-Indolyl)-glycerol 3-phosphate = H2O + L-Tryptophan + H+ + Glyceraldehyde3-phosphate
